MTCH1 (mitochondrial carrier 1)
Signalling relations curated in SPIKE. Organism: Homo sapiens.

Interacts with: TBC1D8 [PMID 12377771]